Caption: Anthocyanin 3-O-glucoside biosynthetic pathway in plants. Compounds in parentheses represent the starting, intermediate, and final metabolites used or produced in the present study. The dashed arrows represent the leucoanthocyanidin oxidation activities that ANS demonstrates. Abbreviations: CHS, chalcone synthase; CHI, chalcone isomerase; FNR, flavanone reductase; FLS, flavonol synthase; F3′H, flavonoid 3′ hydroxylase; CoA, coenzyme A.
Paper: Metabolic Engineering of Anthocyanin Biosynthesis in Escherichia coli. Yajun Yan, et al. Appl Environ Microbiol. 2005 Jul;71(7):3617-3623. PMC1169036, FIG. 1
Pathway figure: Anthocyanin 3-O-glucoside biosynthetic pathway in plants
